Organism: Escherichia coli
Category: Metabolite Pathway / Metabolic

Reactions and transport:
1. Transport: L-Lysine [Periplasmic Space] => L-Lysine [Cytosol]; transporter: Probable cadaverine/lysine antiporter (cadB)
2. L-Lysine + Hydrogen Ion => Carbon dioxide + Cadaverine; catalysed by lysine decarboxylase 1 (cadA); EC 4.1.1.18; in Cytoplasm
3. Transport: Cadaverine [Periplasmic Space] + L-Lysine [Cytosol] => Cadaverine [Cytosol] + L-Lysine [Periplasmic Space]; transporter: Probable cadaverine/lysine antiporter (cadB)
4. Hydrogen Ion + L-Lysine => Cadaverine + Carbon dioxide; catalysed by lysine decarboxylase 2 (ldcC); EC 4.1.1.18; in Cytosol

Linked pathways:
Lysine Biosynthesis (SMP0000794) via L-Lysine

Proteins:
Lysine decarboxylase, constitutive (ldcC, P52095); Probable cadaverine/lysine antiporter (cadB, P0AAE8); Lysine decarboxylase, inducible (cadA, P0A9H3)

Metabolites:
Cadaverine; Carbon dioxide; Hydrogen Ion; L-Lysine

Description:
Lysine is an essential amino acid used in protein synthesis. Lysine can be transported into the cell by probable cadaverine (also known as lysine antiporter). Once inside the cell, lysine is decarboxylated by lysine decarboxylase to cadaverine. Cadaverine can then exit the cell via the same type of transporter as lysine (probable cadaverine). Alternatively, lysine can be produced during lysine biosynthesis (from aspartic acid) inside the cell and used in the same pathway.

References:
PMID 15494746, PMID 17209032, PMID 30498244, PMID 9226257, PMID 9339543, PMID 9278503, PMID 1556085, PMID 7610040, PMID 1370290

Pathway: Lysine Degradation (SMP0000795, PW000772)